MNXR154915: RXN-7751

Reaction: 2-methyl-3-oxosuccinate(2-) + L-glutamate = Threo-3-methyl-L-aspartate(1-) + 2-oxoglutarate
Not balanced or not checked.
Compounds:
- 2-methyl-3-oxosuccinate(2-) (MNXM1091710; biggM:2m3os)
- L-glutamate (MNXM741173; chebi:29985), C5H8NO4, charge -1, SMILES [NH3+][C@@H](CCC(=O)[O-])C(=O)[O-]
- Threo-3-methyl-L-aspartate(1-) (MNXM1094157; biggM:t3mlasp)
- 2-oxoglutarate (MNXM1368744; chebi:16810), C5H4O5, charge -2, SMILES O=C([O-])CCC(=O)C(=O)[O-]

The same reaction in each source database:
- BiGG BMAAT (RXN-7751): L-Glutamate + 2-methyl-3-oxosuccinate(2-) = 2-Oxoglutarate + Threo-3-methyl-L-aspartate(1-)
